Regulon: MalR3 regulon
Species: Lactobacillus fermentum IFO 3956
Database: RegPrecise 3
Biological process: Maltose utilization; Maltodextrin utilization
Effector: Maltose
Regulator family: LacI
Regulator locus tag: LAF_0740
Regulog: MalR3 - Lactobacillaceae
Regulator type: Transcription factor
Regulation mode: repressor
Size: 3 genes in 2 operons
Method: comparative genomics reconstruction; positions are relative to the first gene's start codon

Regulated operons:
- malR3. Site: TTACGCAAACGTTTGAGTAA at -121 (score 6). Genes: malR3 (LAF_0740): Predicted maltodextrin utilization transcriptional regulator MalR3, LacI family.
- nplT-malT2. Site: TTACTCAAACGTTTGCGTAA at -56 (score 6). Genes: nplT (LAF_0739): Neopullulanase (EC 3.2.1.135); malT2 (LAF_0738): Predicted maltose/maltodextrin permease.
